Organism: Acidovorax sp. (strain JS42)

Sub-pathway: 2,5-dioxopentanoate from D-glucarate
Step 2 of 2: Probable 5-dehydro-4-deoxyglucarate dehydratase, gene Ajs_1993, UniProt A1W7E4, EC 4.2.1.41
  5-dehydro-4-deoxy-D-glucarate + H(+) = 2,5-dioxopentanoate + CO2 + H2O [RHEA:24608]
  Evidence for the pathway: by sequence model

Pathway: D-glucarate degradation (carbohydrate acid metabolism) in Acidovorax sp. (strain JS42).
